iECS88_1305: Transport, Outer Membrane
Organism: Escherichia coli S88
47 reactions and 25 genes.

- 1,4-alpha-D-glucan [extracellular space] -> 1,4-alpha-D-glucan [periplasm]. 1,4-alpha-D-glucan transport via diffusion (extracellular to periplasm) irreversible (EC 2.4.1.161), encoded by lamB.
- N-Acetylneuraminate [extracellular space] <-> N-Acetylneuraminate [periplasm]. N-acetylneuraminate transport via diffusion (extracellular to periplasm), encoded by yjhA or ompF or ompC.
- Adenosine [extracellular space] <-> Adenosine [periplasm]. Adenosine transport via diffusion (extracellular to periplasm), encoded by tsx.
- Adenosylcobalamin [extracellular space] + H+ [periplasm] -> Adenosylcobalamin [periplasm] + H+ [cytosol]. Adenosylcobalimin transport via ton system (extermal), encoded by btuB and (tonB and exbD and exbB).
- Aerobactin minus Fe3 [periplasm] + H+ [periplasm] -> Aerobactin minus Fe3 [extracellular space] + H+ [cytosol]. Aerobactin secretion (to extracellular), no gene assigned.
- Aerobactin [extracellular space] + H+ [periplasm] -> Aerobactin [periplasm] + H+ [cytosol]. Aerobactin transport via ton system (extracellular), no gene assigned.
- Chloramphenicol [periplasm] + H+ [periplasm] -> Chloramphenicol [extracellular space] + H+ [cytosol]. Chloramphenicol transport via TolC system, encoded by acrA and acrD and tolC.
- Coprogen [extracellular space] + H+ [periplasm] -> Coprogen [periplasm] + H+ [cytosol]. Coprogen transport via ton system (extracellular), encoded by fhuE and (tonB and exbD and exbB).
- Cobinamide [extracellular space] + H+ [periplasm] -> Cobinamide [periplasm] + H+ [cytosol]. Cobinamide transport via ton system (extermal), encoded by btuB and (tonB and exbD and exbB).
- Deoxyadenosine [extracellular space] <-> Deoxyadenosine [periplasm]. Deoxyadenosine transport via diffusion (extracellular to periplasm), encoded by tsx.
- Cu+ [cytosol] + H+ [extracellular space] -> Cu+ [extracellular space] + H+ [cytosol]. Copper transport out via proton antiport, encoded by cusC and cusF and cusB and cusA.
- Cob(I)alamin [extracellular space] + H+ [periplasm] -> Cob(I)alamin [periplasm] + H+ [cytosol]. Cob(1)alamin transport via ton system (extermal), encoded by btuB and (tonB and exbD and exbB).
- Deoxycytidine [extracellular space] <-> Deoxycytidine [periplasm]. Deoxycytidine transport via diffusion (extracellular to periplasm), encoded by tsx.
- Dodecanoate (n-C12:0) [extracellular space] -> Dodecanoate (n-C12:0) [periplasm]. Fatty acid (dodecanoate) transport via facilitated irreversible diffusion (extracellular to periplasm), encoded by fadL.
- Deoxyuridine [extracellular space] <-> Deoxyuridine [periplasm]. Deoxyuridine transport via diffusion (extracellular to periplasm), encoded by tsx.
- Doxorubicin [periplasm] + H+ [periplasm] -> Doxorubicin [extracellular space] + H+ [cytosol]. Doxorubicin transport via TolC system, encoded by acrA and acrD and tolC.
- Fe(III)dicitrate [extracellular space] + H+ [periplasm] -> Fe(III)dicitrate [periplasm] + H+ [cytosol]. Ferric-dicitrate transport via ton system (extracellular), encoded by fecA and (tonB and exbD and exbB).
- Ferric 2,3-dihydroxybenzoylserine [extracellular space] + H+ [periplasm] -> Ferric 2,3-dihydroxybenzoylserine [periplasm] + H+ [cytosol]. Ferric 2,3-dihydroxybenzoylserine transport via ton system (extracellular), encoded by (fiu and (tonB and exbD and exbB)) or (cirA and (tonB and exbD and exbB)).
- Fe(III)hydroxamate [extracellular space] + H+ [periplasm] -> Fe(III)hydroxamate [periplasm] + H+ [cytosol]. Fe(III)hydroxamine transport via ton system (extracellular), encoded by fhuA and (tonB and exbD and exbB).
- Ferrichrome [extracellular space] + H+ [periplasm] -> Ferrichrome [periplasm] + H+ [cytosol]. Ferrichrome transport via ton system (extracellular), encoded by fhuA and (tonB and exbD and exbB).
- Fe-enterobactin [extracellular space] + H+ [periplasm] -> Fe-enterobactin [periplasm] + H+ [cytosol]. Fe-enterobactin transport via ton system (extracellular), encoded by fepA and (tonB and exbD and exbB).
- Generic ferrioxamine-Fe-III [extracellular space] + H+ [periplasm] -> Generic ferrioxamine-Fe-III [periplasm] + H+ [cytosol]. Ferroxamine transport via ton system (extracellular), encoded by fhuA and (tonB and exbD and exbB).
- Fusidic acid [periplasm] + H+ [periplasm] -> Fusidic acid [extracellular space] + H+ [cytosol]. Fusidic acid transport via TolC system, encoded by acrA and acrD and tolC.
- D-Glucose [extracellular space] -> D-Glucose [periplasm]. Glucose transport via diffusion (extracellular to periplasm), encoded by lamB.
- Guanine [extracellular space] <-> Guanine [periplasm]. Guanine transport via diffusion (extracellular to periplasm), encoded by tsx.
- Hexadecanoate (n-C16:0) [extracellular space] -> Hexadecanoate (n-C16:0) [periplasm]. Hexadecanoate transport via facilitated irreversible diffusion (extracellular to periplasm), encoded by fadL.
- Hexadecenoate (n-C16:1) [extracellular space] -> Hexadecenoate (n-C16:1) [periplasm]. Hexadecenoate transport via facilitated irreversible diffusion (extracellular to periplasm), encoded by fadL.
- Inosine [extracellular space] <-> Inosine [periplasm]. Inosine transport via diffusion (extracellular to periplasm), encoded by tsx.
- Maltotetraose [extracellular space] -> Maltotetraose [periplasm]. MaltotetraoseMaltotriose transport via diffusion (extracellular to periplasm) irreversible, encoded by lamB.
- Maltose [extracellular space] -> Maltose [periplasm]. MaltoseMaltotriose transport via diffusion (extracellular to periplasm) irreversible, encoded by lamB.
- H+ [periplasm] + Minocycline [periplasm] -> H+ [cytosol] + Minocycline [extracellular space]. Minocycline transport via TolC system, encoded by acrA and acrD and tolC.
- Myo-Inositol hexakisphosphate [extracellular space] -> Myo-Inositol hexakisphosphate [periplasm]. Myo-inositol phosphate transport via diffusion (extracellular to periplasm), no gene assigned.
- Maltohexaose [extracellular space] -> Maltohexaose [periplasm]. Maltohexaose transport via diffusion (extracellular to periplasm) irreversible, encoded by lamB.
- Maltopentaose [extracellular space] -> Maltopentaose [periplasm]. MaltopentaoseMaltotriose transport via diffusion (extracellular to periplasm) irreversible, encoded by lamB.
- Maltotriose [extracellular space] -> Maltotriose [periplasm]. Maltotriose transport via diffusion (extracellular to periplasm) irreversible, encoded by lamB.
- Octadecanoate (n-C18:0) [extracellular space] -> Octadecanoate (n-C18:0) [periplasm]. Octadecanoate transport via facilitated irreversible diffusion (extracellular to periplasm), encoded by fadL.
- Octadecenoate (n-C18:1) [extracellular space] -> Octadecenoate (n-C18:1) [periplasm]. Octadecenoate (n-C18:1) transport via facilitated irreversible diffusion (extracellular to periplasm), encoded by fadL.
- Protoheme [periplasm] -> Protoheme [extracellular space]. Protoheme transport irreversible out via diffusion (periplasm to extracellular), no gene assigned.
- Tetradecenoate (n-C14:1) [extracellular space] -> Tetradecenoate (n-C14:1) [periplasm]. Tetradecenoate transport via facilitated irreversible diffusion (extracellular to periplasm), encoded by fadL.
- H+ [periplasm] + Tetracycline [periplasm] -> H+ [cytosol] + Tetracycline [extracellular space]. Tetracycline transport via TolC system, encoded by acrA and acrD and tolC.
- Tetradecanoate (n-C14:0) [extracellular space] -> Tetradecanoate (n-C14:0) [periplasm]. Tetradecanoate transport via facilitated irreversible diffusion (extracellular to periplasm), encoded by fadL.
- Uridine [extracellular space] <-> Uridine [periplasm]. Uridine transport via diffusion (extracellular to periplasm), encoded by tsx.
- 4-Hydroxyphenylacetate [extracellular space] <-> 4-Hydroxyphenylacetate [periplasm]. 4-hydroxyphenylacetate transport via diffusion (extracellular to periplasm), encoded by phoE or ompF or ompN or ompC.
- Novobiocin [extracellular space] <-> Novobiocin [periplasm]. Novobiocin transport via diffusion (extracellular to periplasm), spontaneous (no gene).
- H+ [periplasm] + Novobiocin [periplasm] -> H+ [cytosol] + Novobiocin [extracellular space]. Novobiocin transport via TolC system, encoded by acrA and acrD and tolC.
- Rifampin [extracellular space] <-> Rifampin [periplasm]. Rifampin transport via diffusion (extracellular to periplasm), spontaneous (no gene).
- H+ [periplasm] + Rifampin [periplasm] -> H+ [cytosol] + Rifampin [extracellular space]. Rifampin transport via TolC system, encoded by acrA and acrD and tolC.

Genes: lamB, yjhA, ompF, ompC, tsx, btuB, tonB, exbD, exbB, acrA, acrD, tolC, fhuE, cusC, cusF, cusB, cusA, fadL, fecA, fiu, cirA, fhuA, fepA, phoE, ompN